Signaling pathway stimulated by cotinine.Stimulation of A7 nicotinic receptors activates PI3K leading to the activating phosphorylations on Akt, which phosphorylates the inhibitory Ser-9 of GSK3B, leading to pro-cognitive effects
Cotinine administration improves impaired cognition in the mouse model of Fragile X syndrome. Marta Pardo, et al. Eur J Neurosci. ;45(4):490-498. PMC5305668, Figure 6

Signaling pathway stimulated by cotinine.Stimulation of α7 nicotinic receptors activates PI3K leading to the activating phosphorylations on Akt, which phosphorylates the inhibitory Ser-9 of GSK3β, leading to pro-cognitive effects.

Text mining of the figure suggests these Homo sapiens genes: AKT1, PIK3R3, PIK3CB, AKT3, PIK3CG, PIK3CA, FYN, GSK3B, PIK3CD, PIK3R4, AKT2, PIK3R5, PIK3R6, SART3
